MNXR157685: Galactolipid galactosyltransferase(18:1(9Z)/16:2(9Z,12Z))

Reaction: 1,2-Diacyl-sn-glycerol(16:1(9Z)/16:3(6Z,9Z,12Z)) (MNXM1091522) + Digalactosyl-diacylglycerol(18:1(9Z)/16:2(9Z,12Z)) (MNXM1092841) = 1,2-Diacyl-3-O-galactosyl-sn-glycerol(16:1(9Z)/16:3(6Z,9Z,12Z)) (MNXM1093368) + 1,2-Diacyl-3-O-galactosyl-sn-glycerol(18:1(9Z)/16:2(9Z,12Z)) (MNXM1093374)
Not balanced or not checked.

The same reaction in each source database:
- BiGG GGGT_OLE_HDDE_14_h (Galactolipid galactosyltransferase(18:1(9Z)/16:2(9Z,12Z))): Digalactosyl-diacylglycerol(18:1(9Z)/16:2(9Z,12Z)) + 1,2-Diacyl-sn-glycerol(16:1(9Z)/16:3(6Z,9Z,12Z)) = 1,2-Diacyl-3-O-galactosyl-sn-glycerol(18:1(9Z)/16:2(9Z,12Z)) + 1,2-Diacyl-3-O-galactosyl-sn-glycerol(16:1(9Z)/16:3(6Z,9Z,12Z))
